Autophagy: A challengeable paradox in cancer treatment
Autophagy: A challengeable paradox in cancer treatment. Farnaz Ahmadi‐Dehlaghi, et al. Cancer Med. 2023 May;12(10):11542-11569. PMC10242330, F2

Overview of signaling pathways involved in the regulation of autophagy. (1) Growth factors and nutrients can induce PI3K, which activates AKT and subsequently mTORC1. Also, the activated AKT induce mTORC1 through TSC1/2 inhibition. (2) Growth factors inducethe Ras–Raf–MEK‐ERK1/2 signaling pathway. This pathway can directly induce autophagy. ERK complex can inhibit TSC1/2 complex, leading to activating mTORC1. (3) Under starvation and stress condition, Bcl2 is phosphorylated by JNK1 and thereby separated from Beclin1. Then, Beclin1 induces Vps34 complex formation, an important protein complex in the autophagy process. (4) P53 has different roles in autophagy. Under stress conditions, p53 nuclear localization promotes autophagy inducers such as DRAM and DAPK1. Nevertheless, cytoplasmic p53 leads to autophagy inhibition through Beclin1 and AMPK blocking.

Possible Homo sapiens genes, matched automatically to the figure's text: RHEB, TSC1, TSC2, BCL2, ATG14, AMBRA1
